SBML model, repository matthiaskoenig/sbmlutils: Manuscript_Ref_addCaMalt.ode

XPP model
This model was converted from XPP ode format to SBML using sbmlutils-0.1.5a6.
#Kim et al. PLoS Comp Biol 2010 ####Models of Second Messenger Pathways in CA1 pyramidal cell. # ## ALL Units in nM for concentration and second for time. #+++++++++++++++++++++++++++++++++++++++++++++++++++++++++++++++++++++++++++ # # CaMCa4 binding Partner's affinities: (1) PP2B(28 pM); (2) PDE1B(10 nM); # (3) CaMKII(80 nM); (4) AC1(150 nM) #+++++++++++++++++++++++++++++++++++++++++++++++++++++++++++++++++++++++++++ # # #### This version based on rebased with Cab=70 nM, CaMtot=15 uM, CK_tot=20 uM, Ca_max=10 uM
param t_rise=0.01 #300 sec inter-train interval: #param Ca_max=10000, t_dur=0.009,tau=0.01,train_len=1, t1=100, t2=400, t3=700, t4=1000, Cab=70 #3 sec inter-tr param Ca_max=10000, t_dur=0.009,tau=0.01,train_len=1, t1=100, t2=103, t3=106, t4=109, Cab=70
tm=mod(t, tau) t_pulse=t_dur-tm
param t_tau=0.01
Ca_pre =Cab+(Ca_max-Cab)*heav(t-t1)*heav(t1+train_len-t)*heav(t_pulse)+(Ca_max-Cab)*heav(t-t2)*heav(t2+train_len-t)*heav(t_pulse)+(Ca_max-Cab)*heav(t-t3)*heav(t3+train_len-t)*heav(t_pulse)+(Ca_max-Cab)*heav(t-t4)*heav(t4+train_len-t)*heav(t_pulse)
dCa/dt=(Ca_pre-Ca)/t_tau #aux Ca=Ca
#cam_rate - approximates additional calmodulin diffusing into spine or dissociating from neurogranin as calmodulin decreases #make cam_rate = 0 to see how CaMKII activation changes consequent to depletion of calmodulin (figure S4A). Par cam_rate=0.1 cam_a=cam_rate*(7924-cam) aux cam_a=cam_a
##L## param Lb=10, L_max=1000, tauL=2
L=Lb+(L_max-Lb)*heav(t-t1)*heav(t1+train_len-t)+(L_max-Lb)*heav(t-t2)*heav(t2+train_len-t)+(L_max-Lb)*heav(t-t3)*heav(t3+train_len-t)+(L_max-Lb)*heav(t-t4)*heav(t4+train_len-t) #aux L=L
#param Cab=70, Lb=10
#Ca=Cab #L=Lb
####G_protein part#################################### # #L + R <--> LR (k1, k_1), Kd=9000 #LR + G <--> LRG (k2, k_2), Kd=1.666667 #G + R <--> GR (k1a, k_1a), Kd=5 #GR + L <--> LRG (k2a, k_2a), Kd=3000 #LRG -->LR + GaGTP + Gbg (k3) # or maybe: LRG -->L + R + GaGTP + Gbg (k3) #GaGTP -->GaGDP (k4) #GaGDP + Gbg --> G (k5) # ######################################################
par k2a=0.00333333 k_2a=10 par k1a=0.00006 k_1a=0.0003 par k_1=10 k1=0.0011111 par k2=0.0006 k_2=0.001 parameters k3=20 parameters k4=10 parameters k5=100
dLR/dt=k1*R*L-k_1*LR-k2*LR*G+k_2*LRG+k3*LRG init LR=0.9886277
dLRG/dt=k2*LR*G-k_2*LRG-k3*LRG+k2a*GR*L-k_2a*LRG init LRG=0.5300418
dGaGTP/dt=k3*LRG-k4*GaGTP+E*k_6-GaGTP*AC1*k6 init GaGTP=1.060084
dGaGDP/dt=k4*GaGTP-k5*GaGDP*Gbg init GaGDP=143.092094
dGR/dt=k1a*G*R-k_1a*GR-k2a*GR*L+k_2a*LRG init GR=434.160416
dGbg/dt=k3*LRG-k5*GaGDP*Gbg init Gbg=0.000739
G=Gtot-(LRG+GaGTP+GaGDP+E+ECam+ECamATP+GR) #Aux G=G
par Gtot=3000 Galfa=GaGTP+GaGDP #Aux Galfa=Galfa R=Rtot-LR-LRG-GR par Rtot=500 #aux R=R
##### AC part: AC1 & AC8 activation thr Ca4CaM ########################### # #GaGTP + AC1 <--> E (K6, K_6) : Kd=260 nM from Dessaur paper(AC5?) #E+ CaMCa4 <---> ECam(k7, k_7): Kd=100 nM #ECam + ATP <---> ECamATP(k8,k_8)--->ECam + cAMP(v8): Km=162 uM # # Synergic effect: v8 increase X10 or X100(see JNeuroscience2003_Wang et al., 23(30)9710_9718) # #AC1 + CaMCa4 <---> AC1Cam (k9,k_9): Kd=150 nM #AC1Cam + ATP <--->AC1CamATP(k10,k_10)--->AC1Cam + cAMP(v10):Km=162 uM # #AC8 + CaMCa4 <--->AC8Cam(k11,k_11):Kd=800 nM #AC8Cam + ATP <--->AC8CamATP(k12, k_12)--->AC8Cam + cAMP(v12):Km=162 uM # #k10=0.01------> cAMP_basal=56 nM # ##########################################################################
par k6=0.0385,k_6=10 par k7=0.009,k_7=0.9
par k8=0.01, k_8=2273, v8=28.42 par k9=0.006,k_9=0.9
par k10=0.01, k_10=2273, v10=2.842 par k11=0.00125,k_11=1 par k12=0.01,k_12=2273,v12=2.842
par AC1tot=2500, AC8tot=2500
dE/dt=k6*GaGTP*AC1-K_6*E+k_7*ECam-k7*E*CaMCa4 dECam/dt=k7*E*CaMCa4-K_7*ECam+(k_8+v8)*ECamATP-k8*ECam*ATP dECamATP/dt=k8*ECam*ATP-(k_8+v8)*ECamATP
dAC1Cam/dt=k9*AC1*CaMCa4-k_9*AC1Cam-k10*AC1Cam*ATP+(k_10+v10)*AC1CamATP dAC1CamATP/dt=k10*AC1Cam*ATP-(k_10+v10)*AC1CamATP
dAC8Cam/dt=k11*AC8*CaMCa4-k_11*AC8Cam+(k_12+v12)*AC8CamATP-k12*AC8Cam*ATP dAC8CamATP/dt=k12*AC8Cam*ATP-(k_12+v12)*AC8CamATP
dCAMP/dt=ECamATP*v8+AC1CamATP*v10+AC8CamATP*v12\ -KfPde1*PDE1cam*cAMP+KbPde1*PDE1cAMP-KfPde4*PDE4*cAMP+KbPde4*PDE4cAMP\ -2*kfhigh*camp*pka+2*kbhigh*PKAcamp1-2*kflow*camp*pkacamp1+2*kblow*pkacamp2
par ATPtot=2e6 par katp=10
ATP=ATPtot-cAMP-ECamATP-AC1CamATP-AC8CamATP-AMP-PDE1cAMP-PDE4cAMP\ -2*PKAcamp1-4*PKAcamp2-4*PKAr
ACCam=ECam + AC1Cam+AC8Cam+AC1CamATP+AC8CamATP aux ACCam=ACCam
init CAMP=135.9675 init E=8.714253 init ECam=0.221507627 init ECamATP=1.923882 init AC1Cam=36.38592 init AC1CamATP=319.7911 init AC8Cam=7.760417 init AC8CamATP=68.15126
AC1=AC1tot-(E+ECam+ECamATP+AC1CamATP+AC1Cam) AC8=AC8tot-(AC8Cam+AC8CamATP)
#Aux AC1=AC1 #Aux AC8=AC8 #Aux ATP=ATP
### PDE part ########################################################################### # # PDE1 + CaMca4 <=> PDECam (KbpdeCam, KfpdeCam :Kd=10 nM) # PDE1cam + cAMP<=>PDE1-cAMP -> PDE1 + AMP : Km (K_PDE1) Vmax=V_PDE1 (KfPde1, KbPde1) # PDE4 + cAMP<=>PDE4-cAMP -> PDE4 + AMP : Km (K_PDE4) Vmax=V_PDE4 (KfPde4, KbPde4) # ########################################################################################
par K_Pde4=4000 V_Pde4=18 KfPde4=0.02 KbPde4=72 par K_Pde1=12000 V_Pde1=11 KfPde1=0.0046 KbPde1=44
par Pde1Tot=4000, Pde4Tot=2000
par speedpde=0.1 KbpdeCam=10*speedpde KfpdeCam=1*speedpde
init PDE1cAMP=9.2542541 init PDE4cAMP=58.653095 init AMP=115.76139
PDE1=Pde1Tot-PDE1cAMP-PDE1Cam PDE4=Pde4Tot-PDE4cAMP aux PDE1=PDE1 aux PDE4=PDE4
dPDE1cAMP/dt = KfPde1*PDE1Cam*cAMP - KbPde1*PDE1cAMP - V_Pde1*PDE1cAMP dPDE4cAMP/dt = KfPde4*PDE4*cAMP - KbPde4*PDE4cAMP - V_Pde4*PDE4cAMP dAMP/dt = V_Pde1*PDE1cAMP + V_Pde4*PDE4cAMP - katp*amp
dPDE1Cam/dt=KfpdeCam*PDE1*CaMCa4-KbpdeCam*PDE1Cam-KfPde1*PDE1Cam*cAMP+(KbPde1+V_Pde1)*PDE1cAMP init PDE1CaM=813.6621
### CaM,CaMCa4 & PP2B Binding ############################################################## # #CaM+2Ca <-> CaMCa2_C (KfC, KbC; Kd=1.5 uM ) #CaMCa2_C + 2Ca <-> Ca4CaM (KfN, KbN; Kd=10 uM) #CaM + PP2(2B) <-> PP2CaM (K33a, K_33a) #CaMCa2 + PP2(2B) <-> PP2CaMCa2 (K33c, K_33c) #CamCa4 + PP2(2B) <-> PP2B (K32, K_32) :: New rate constants from waxham 2006 paper!!! #PP2CaM + 2Ca <-> PP2CaMCa2 (KfC, KbCP - old 34a; KbCP is ~10x slower than KbC) #PP2CaMCa2 + 2 Ca <-> PP2B(= PP2CaMCa4) (KfN, KbNP - old 34c; KbNP is ~10x slower than KbN) # ############################################################################################
Par KfN=0.1 KbN=1000 KbNP=10 Par KfC=6e-3 KbC=9.1 KbCP=0.91
par k33c=1 k_33c=0.3 par k33a=1 k_33a=3 par k32=0.046 k_32=0.0012
init CaMCa2=365.7787 init CaMCa4=2.561034 init PP2B=720.91025 init PP2cam=2236.603 init PP2camc2=1029.996
#Par CaMtot=15000 Par PP2Btot=4000
#CaMtot=15000+cam_a dCaMtot/dt=cam_a init CaMtot=15000
dCaMCa2/dt=kfC*Ca*CaM-kbC*CaMCa2+kbN*CaMCa4-kfN*Ca*CaMCa2\ +k_33c*PP2camc2-k33c*CaMCa2*2B
#3rd line has been added into CaMCa4 & CaM eqns.. dCaMCa4/dt=kfN*Ca*CaMCa2-kbN*CaMCa4-k32*CaMCa4*2B+k_32*PP2B\ -k51*CaMCa4*CK+k_51*CKCam-KfpdeCam*PDE1*CaMCa4+KbpdeCam*PDE1Cam\ -k7*E*CaMCa4+k_7*ECam-k9*AC1*CaMCa4+k_9*AC1Cam-k11*AC8*CaMCa4+k_11*AC8Cam
CaM=CaMtot-(CaMca2+CaMca4+AC1Cam+AC8Cam+PP2cam+PP2camc2+PP2B+Ip35p1p2+Ip35pp2b\ +CKCam+CKpCam+PDE1cam+PDE1camp\ +ECam+ECamATP+AC1Cam+AC1CamATP+AC8Cam+AC8CamATP) aux CaM=CaM
camc4bnd=PP2B+Ip35PP2B+Ip35p1p2+CKCam+CKpCam+pde1cam+pde1camp\ +ECam+ECamATP+AC1Cam+AC1CamATP+AC8Cam+AC8CamATP aux camc4bnd=camc4bnd
totCaM=caM+caMca2+caMca4+PP2cam+PP2camc2+camc4bnd
dPP2B/dt=k32*CaMCa4*2B-k_32*PP2B+kfN*PP2camc2*Ca-KbNP*PP2B\ -k22*Ip35*PP2B+(k_22+v22)*Ip35pp2b-k23*Ip35pp1*PP2B+(k_23+v23)*Ip35p1p2
dPP2cam/dt=k33a*CaM*2B-k_33a*PP2cam-kfC*PP2cam*Ca+kbCP*PP2camc2
dPP2camc2/dt=k33c*CaMCa2*2B-k_33c*PP2camc2-kfN*PP2camc2*Ca+kbNP*PP2B\ +kfC*PP2Cam*Ca-kbCP*PP2camc2
2B=PP2Btot-(PP2B+PP2camc2+PP2cam+Ip35pp2B+Ip35p1p2)
#2B=2Btot-PP2B-PP2camc2-PP2cam-Ip35pp2B-Ip35p1p2 #PAR 2Btot=4000 aux 2B=2B
PP2Bact=PP2B+Ip35pp2B+Ip35p1p2
####CaMKII Part:modified from Dupont's Model:####################################### # # Dec.2006: convert to qantitative model from Dupont's code # April,2007: eliminate CKpC form --> combined CKpCam & CKpC # June_2007 : simplified Va form to match De Koninck's Exp. data # ## Chemical Reactions: CaMCa4 + CK <-> CKCam (k51, k_51): bounded form(kd=80 nM) # CKCam --> CKpCam (Va : Autophoshorylation) # CKpCam <--> CKp + CaMCa4 ( k52, k_52):trapped form(kd=10e-12) # K_52: 1/3 of K_51(0.26667)suggested by Meyer et al.(1992) # Ckp + PP1 <-->CKpPP1 --> PP1 + CK :Dephoshop(k54,k_54,k54cat) # ; Km=5.1 uM from foulkes et. al., et al., Eur. JBiochem.1983 132(309-313)) # ; Vmax=5.7 umol/min --> kcat=3.5 sec-1 & kb=14 sec-1 # ; Simonelli 1984(Grad Thesis,CUNY) showed that other substrate are about 1/10 # ; rate of phosphorylase a so, reduce kf,kb,kcat by 10 # ; Schulman's Exp. data taken ########################################################################################
param CK_ini=20000
CK=CK_ini-CKCam-CkpCam-CKp-CKpPP1 aux CK=CK
dCKCam/dt = k51*CaMCa4*CK - K_51*CKCam-Va*CK_ini init CKCam=59


Rules and equations
- tm = mod(t, tau)
- t_pulse = t_dur - tm
- Ca_pre = Cab + (Ca_max - Cab) * heav(t - t1) * heav(t1 + train_len - t) * heav(t_pulse) + (Ca_max - Cab) * heav(t - t2) * heav(t2 + train_len - t) * heav(t_pulse) + (Ca_max - Cab) * heav(t - t3) * heav(t3 + train_len - t) * heav(t_pulse) + (Ca_max - Cab) * heav(t - t4) * heav(t4 + train_len - t) * heav(t_pulse)
- (variable not named in the file) = (Ca_pre - Ca) / t_tau
- cam_a = cam_rate * (7924 - cam)
- L = Lb + (L_max - Lb) * heav(t - t1) * heav(t1 + train_len - t) + (L_max - Lb) * heav(t - t2) * heav(t2 + train_len - t) + (L_max - Lb) * heav(t - t3) * heav(t3 + train_len - t) + (L_max - Lb) * heav(t - t4) * heav(t4 + train_len - t)
- (variable not named in the file) = k1 * R * L - k_1 * LR - k2 * LR * G + k_2 * LRG + k3 * LRG
- (variable not named in the file) = k2 * LR * G - k_2 * LRG - k3 * LRG + k2a * GR * L - k_2a * LRG
- (variable not named in the file) = k3 * LRG - k4 * GaGTP + E * k_6 - GaGTP * AC1 * k6
- (variable not named in the file) = k4 * GaGTP - k5 * GaGDP * Gbg
- (variable not named in the file) = k1a * G * R - k_1a * GR - k2a * GR * L + k_2a * LRG
- (variable not named in the file) = k3 * LRG - k5 * GaGDP * Gbg
- G = Gtot - (LRG + GaGTP + GaGDP + E + ECam + ECamATP + GR)
- Galfa = GaGTP + GaGDP
- R = Rtot - LR - LRG - GR
- (variable not named in the file) = k6 * GaGTP * AC1 - K_6 * E + k_7 * ECam - k7 * E * CaMCa4
- (variable not named in the file) = k7 * E * CaMCa4 - K_7 * ECam + (k_8 + v8) * ECamATP - k8 * ECam * ATP
- (variable not named in the file) = k8 * ECam * ATP - (k_8 + v8) * ECamATP
- (variable not named in the file) = k9 * AC1 * CaMCa4 - k_9 * AC1Cam - k10 * AC1Cam * ATP + (k_10 + v10) * AC1CamATP
- (variable not named in the file) = k10 * AC1Cam * ATP - (k_10 + v10) * AC1CamATP
- (variable not named in the file) = k11 * AC8 * CaMCa4 - k_11 * AC8Cam + (k_12 + v12) * AC8CamATP - k12 * AC8Cam * ATP
- (variable not named in the file) = k12 * AC8Cam * ATP - (k_12 + v12) * AC8CamATP
- ATP = 
- ACCam = ECam + AC1Cam + AC8Cam + AC1CamATP + AC8CamATP
- AC1 = AC1tot - (E + ECam + ECamATP + AC1CamATP + AC1Cam)
- AC8 = AC8tot - (AC8Cam + AC8CamATP)
- KbpdeCam = 10 * speedpde
- KfpdeCam = 1 * speedpde
- PDE1 = Pde1Tot - PDE1cAMP - PDE1Cam
- PDE4 = Pde4Tot - PDE4cAMP
- (variable not named in the file) = KfPde1 * PDE1Cam * cAMP - KbPde1 * PDE1cAMP - V_Pde1 * PDE1cAMP
- (variable not named in the file) = KfPde4 * PDE4 * cAMP - KbPde4 * PDE4cAMP - V_Pde4 * PDE4cAMP
- (variable not named in the file) = V_Pde1 * PDE1cAMP + V_Pde4 * PDE4cAMP - katp * amp
- (variable not named in the file) = KfpdeCam * PDE1 * CaMCa4 - KbpdeCam * PDE1Cam - KfPde1 * PDE1Cam * cAMP + (KbPde1 + V_Pde1) * PDE1cAMP
- (variable not named in the file) = cam_a
- CaM = 
- camc4bnd = 
- totCaM = caM + caMca2 + caMca4 + PP2cam + PP2camc2 + camc4bnd
- (variable not named in the file) = k33a * CaM * 2 - k_33a * PP2cam - kfC * PP2cam * Ca + kbCP * PP2camc2
- (variable not named in the file) = PP2Btot - (PP2B + PP2camc2 + PP2cam + Ip35pp2B + Ip35p1p2)
- PP2Bact = PP2B + Ip35pp2B + Ip35p1p2
- CK = CK_ini - CKCam - CkpCam - CKp - CKpPP1
- (variable not named in the file) = k51 * CaMCa4 * CK - K_51 * CKCam - Va * CK_ini
- (variable not named in the file) = Va * CK_ini + k_52 * CKp * CaMCa4 - k52 * CKpCam
- (variable not named in the file) = k52 * CKpCam - k_52 * CKp * CaMCa4 + k_54 * CKpPP1 - k54 * CKp * PP1
- (variable not named in the file) = k54 * CKp * PP1 - (k_54 + k54cat) * CKpPP1
- Va = Ka1 * ((qb * CKCam)^3 / CK_ini^3 + (qb * CKCam)^2 * qp * CKpCam / CK_ini^3)
- PP1 = PP1tot - CKpPP1 - Ip35PP1 - Ip35P1P2
- QActi = qpt * CKpCam + qa * CKp
- Acti = QActi / CK_ini
- kbhigh = 0.002 * speedpka
- kfhigh = 4.3478e-06 * speedpka * 2
- kblow = 0.02 * speedpka
- kflow = 5.7703e-06 * speedpka * 2
- kasrc = 0.00017 * speedpka
- kdisrc = 0.0016 * speedpka
- (variable not named in the file) = kfhigh * cAMP * PKA - kbhigh * PKAcAMP1 - kflow * cAMP * PKAcAMP1 + kblow * PKAcAMP2
- (variable not named in the file) = kflow * cAMP * PKAcAMP1 - kblow * PKAcAMP2 - kdisrc * PKAcAMP2 + kasrc * PKAc * PKAr
- (variable not named in the file) = 2 * kdisrc * PKAcamp2 - 2 * kasrc * PKAc * PKAr - k20 * I1 * PKAc + k_20 * I1PKAc + v20 * I1PKAc
- Pka = PKAtot - PKAcAMP1 - PKAcAMP2 - 0.5 * (PKAc + I1PKAc)
- PKAr = 0.5 * (PKAc + I1PKAc)
- PKAact = PKAc + I1PKAc
- totPKA = PKA + PKAcAMP1 + PKAcAMP2 + 0.5 * (PKAc + I1PKAc)
- I1 = I1tot - I1PKAc - Ip35 - Ip35pp1 - Ip35pp2b - Ip35p1p2
- (variable not named in the file) = k20 * I1 * PKAc - k_20 * I1PKAc - v20 * I1PKAc
- (variable not named in the file) = v20 * I1PKAc + k_22 * Ip35pp2b - k22 * Ip35 * PP2B - k21 * Ip35 * PP1 + k_21 * Ip35pp1
- (variable not named in the file) = k21 * Ip35 * PP1 - k_21 * Ip35pp1 - k23 * Ip35pp1 * pp2b + k_23 * Ip35p1p2
- (variable not named in the file) = k22 * Ip35 * PP2B - k_22 * Ip35pp2b - v22 * Ip35pp2b
- k23 = 0.001 * k23_a
- k_23 = 2 * k23_a
- v23 = 0.5 * k23_a
- (variable not named in the file) = k23 * Ip35pp1 * PP2B - k_23 * Ip35p1p2 - v23 * Ip35p1p2
- (variable not named in the file) = PKAc
- bounds = 1e+10

Functions
- max(x, y) = {x if x > y; otherwise y}
- min(x, y) = {x if x < y; otherwise y}
- heav(x) = {0 if x < 0; 1 if x > 0}

Parameters
t_rise = 0.01; Ca_max = 10000; t_dur = 0.009; tau = 0.01; train_len = 1; t1 = 100; t2 = 103; t3 = 106; t4 = 109; Cab = 70; t_tau = 0.01; cam_rate = 0.1
Lb = 10; L_max = 1000; tauL = 2; k2a = 0.00333333; k_2a = 10; k1a = 6e-05; k_1a = 0.0003; k_1 = 10; k1 = 0.0011111; k2 = 0.0006; k_2 = 0.001; k3 = 20
k4 = 10; k5 = 100; LR = 0.988628; LRG = 0.530042; GaGTP = 1.06008; GaGDP = 143.092; GR = 434.16; Gbg = 0.000739; Gtot = 3000; Rtot = 500; k6 = 0.0385; k_6 = 10
k7 = 0.009; k_7 = 0.9; k8 = 0.01; k_8 = 2273; v8 = 28.42; k9 = 0.006; k_9 = 0.9; k10 = 0.01; k_10 = 2273; v10 = 2.842; k11 = 0.00125; k_11 = 1
k12 = 0.01; k_12 = 2273; v12 = 2.842; AC1tot = 2500; AC8tot = 2500; ATPtot = 2e+06; katp = 10; CAMP = 135.968; E = 8.71425; ECam = 0.221508; ECamATP = 1.92388; AC1Cam = 36.3859
AC1CamATP = 319.791; AC8Cam = 7.76042; AC8CamATP = 68.1513; K_Pde4 = 4000; V_Pde4 = 18; KfPde4 = 0.02; KbPde4 = 72; K_Pde1 = 12000; V_Pde1 = 11; KfPde1 = 0.0046; KbPde1 = 44; Pde1Tot = 4000
Pde4Tot = 2000; speedpde = 0.1; PDE1cAMP = 9.25425; PDE4cAMP = 58.6531; AMP = 115.761; PDE1CaM = 813.662; KfN = 0.1; KbN = 1000; KbNP = 10; KfC = 0.006; KbC = 9.1; KbCP = 0.91
k33c = 1; k_33c = 0.3; k33a = 1; k_33a = 3; k32 = 0.046; k_32 = 0.0012; CaMCa2 = 365.779; CaMCa4 = 2.56103; PP2B = 720.91; PP2cam = 2236.6; PP2camc2 = 1030; PP2Btot = 4000
CaMtot = 15000; CK_ini = 20000; CKCam = 594.437; CKpCam = 812.74; CKp = 10.635; CKpPP1 = 3.34198; k51 = 0.01; k_51 = 0.8; k52 = 0.0008; k_52 = 0.0133; Kd = 1000; Ka1 = 0.46
k54 = 3.9e-05; k_54 = 0.34; k54cat = 0.086; qb = 0.75; qp = 1; qt = 0.8; qa = 0.8; qpt = 1; pp1tot = 3500; speedpka = 10; PKAtot = 1200; PKAcAMP1 = 428.004
PKAcAMP2 = 33.5732; PKAc = 22.1764; I1tot = 1500; k20 = 0.0014; k_20 = 5.6; v20 = 1.4; I1PKAc = 6.32017; Ip35 = 2.16974; k21 = 0.001; k_21 = 0.0011; Ip35pp1 = 51.2349; k22 = 0.00467
k_22 = 11.2; v22 = 2.8; Ip35pp2b = 0.521776; k23_a = 1; Ip35p1p2 = 14.7745; PKAauc = 0